bmrU to bmrR operon
Bacillus subtilis 168, SubtiWiki

Genes in order:
1. bmrU (BSU_24000): multidrug resistance protein
2. bmr (BSU_24010): multidrug-efflux transporter
3. bmrR (BSU_24020): transcriptional activator (MerR family)

Sigma factor: sigB
